Npc2 (MGI:MGI:1915213)
GO-CAM causal activity model. Organism: Mus musculus.

Annotated activities:
- Npc2 acts causally upstream of or within intracellular cholesterol transport [sequence orthology: GO_REF:0000008]
Other statements:
- Npc2 (located in lysosome) [direct assay: PMID 29514215]